Reaction: a reduced electron-transfer flavoprotein + a 2-enoyl-CoA = an oxidized electron-transfer flavoprotein + Saturated-Fatty-Acyl-CoA
Not balanced or not checked.
Compounds:
- a reduced electron-transfer flavoprotein (MNXM2229; metacycM:ETF-Reduced), C13H13N4O2*, charge 0, SMILES [*]CN1C2=C(C=C(C)C(C)=C2)NC2=C1NC(=O)NC2=O
- a 2-enoyl-CoA (MNXM35045; metacycM:D2-ENOYL-COA), C25H35N7O17P3S*, charge -4, SMILES [*]CC=CC(=O)SCCNC(=O)CCNC(=O)[C@H](O)C(C)(C)COP(=O)([O-])OP(=O)([O-])OC[C@H]1O[C@@H](N2C=NC3=C2N=CN=C3N)[C@H](O)[C@@H]1OP(=O)([O-])[O-]
- an oxidized electron-transfer flavoprotein (MNXM53428; metacycM:ETF-Oxidized), C13H10N4O2*, charge -1, SMILES [*]CN1C2=CC(C)=C(C)C=C2N=C2C(=O)[N-]C(=O)N=C21
- Saturated-Fatty-Acyl-CoA (MNXM728071; seedM:cpd28168), C25H37N7O17P3S*, charge -4, SMILES [*]CCCC(=O)SCCNC(=O)CCNC(=O)[C@H](O)C(C)(C)COP(=O)([O-])OP(=O)([O-])OC[C@H]1O[C@@H](N2C=NC3=C(N)N=CN=C32)[C@H](O)[C@@H]1OP(=O)([O-])[O-]

The same reaction in each source database:
- ModelSEED: H+ + ETF-Oxidized + Saturated-Fatty-Acyl-CoA = D2-ENOYL-COA + ETF-Reduced

Names: fatty acyl coenzyme A dehydrogenase; RXN-11734.c; acyl CoA dehydrogenase; acyl coenzyme A dehydrogenase; acyl dehydrogenase; acyl-CoA dehydrogenase; acyl-CoA:(acceptor) 2,3-oxidoreductase; acyl-CoA:acceptor 2,3-oxidoreductase; fatty-acyl-CoA dehydrogenase; general acyl CoA dehydrogenase; long-chain acyl coenzyme A dehydrogenase; long-chain acyl-CoA dehydrogenase; medium-chain acyl-CoA dehydrogenase; medium-chain acyl-coenzyme A dehydrogenase; RXN-11734.e; RXN-11734.n; RXN-11734.x
EC numbers: 1.3.8.-; 1.3.99.3 (Transferred entry: 1.3.8.7, 1.3.8.8 and 1.3.8.9)
Source identifiers: ModelSEED rxn22088, ModelSEED rxn38349, ModelSEED rxn38350, ModelSEED rxn38351
MetaNetX MNXR176154
